MNXR134720: S-adenosyl-L-methionine:carminomycin O-methyltransferase

Reaction: carminomycin = daunorubicin
Not balanced or not checked.
Compounds:
- carminomycin (MNXM7151; chebi:75730), C26H28NO10, charge 1, SMILES CC(=O)[C@]1(O)CC2=C(C(O)=C3C(=O)C4=C(O)C=CC=C4C(=O)C3=C2O)[C@@H](O[C@H]2C[C@H]([NH3+])[C@H](O)[C@H](C)O2)C1
- daunorubicin (MNXM734767; chebi:64677), C27H30NO10, charge 1, SMILES COC1=C2C(=O)C3=C(O)C4=C(C[C@@](O)(C(C)=O)C[C@@H]4O[C@H]4C[C@H]([NH3+])[C@H](O)[C@H](C)O4)C(O)=C3C(=O)C2=CC=C1
EC numbers: 2.1.1.-

The same reaction in each source database:
- ModelSEED rxn04525 (S-adenosyl-L-methionine:carminomycin O-methyltransferase; R06693): Carminomycin = Daunomycin
